Curated chemical-gene interactions, Comparative Toxicogenomics Database
Organism: Danio rerio

The compound results in increased activity of protein:
- vdra (PMID 17997857)

Compound: 1 alpha-hydroxyergocalciferol (MeSH C042533)
